Organism: Arabidopsis thaliana
Source: ATRM (Arabidopsis Transcriptional Regulatory Map)

Activated targets (2):
- PHB (AT2G34710), Homeobox-leucine zipper family protein / lipid-binding START domain-containing protein: PMID 16006579, 15208415, 17028202
- LOB (AT5G63090), Lateral organ boundaries (LOB) domain family protein: PMID 17601823

Repressed targets (10):
- KNAT6 (AT1G23380), homeobox protein knotted-1-like 6: PMID 14508003, 17601823, 15749758
- KAN2 (AT1G32240), Homeodomain-like superfamily protein: PMID 17559509
- KNAT2 (AT1G70510), homeobox knotted-like protein: PMID 18203921, 11934861, 12401187, 19088331, 11283332, 11917137, 15833920, 19891706, 14871310, 17259263, 14508003, 12586863, 17601823, 16166385
- YAB5 (AT2G26580), plant-specific transcription factor YABBY family protein: PMID 17559509
- ETT (AT2G33860), Transcriptional factor B3 family protein / auxin-responsive factor AUX/IAA-like protein: PMID 17559509
- AFO (AT2G45190), Plant-specific transcription factor YABBY family protein: PMID 16682355
- CUC1 (AT3G15170), NAC (No Apical Meristem) domain transcriptional regulator superfamily protein: PMID 18156293
- KNAT1 (AT4G08150), homeobox knotted-like protein: PMID 18203921, 11934861, 19088331, 16971475, 11917137, 17873098, 15833920, 17592013, 16166385
- PTL (AT5G03680), Duplicated homeodomain-like superfamily protein: PMID 18156293
- CUC2 (AT5G53950), NAC (No Apical Meristem) domain transcriptional regulator superfamily protein: PMID 18156293

Regulon: AS1 regulon
Regulator gene: AT2G37630, myb-like HTH transcriptional regulator family protein
